Protein: Ido1 (indoleamine 2,3-dioxygenase 1)
Species: Mus musculus
Database: PhosphoSitePlus regulatory sites
Protein type: Amino Acid Metabolism - tryptophan; Cell cycle regulation; EC 1.13.11.52; Oxidoreductase
UniProt: P28776

Modified sites with a known effect (2):
- Y115 phosphorylation: PRNIAVPyCELSEKL | domain IDO | function: molecular association, regulation | process: transcription, induced; signaling pathway regulation | protein binding: SHP-2 (induced); SHP-1 (induced) | note: Phosphorylation of INDO at Y115 and Y253 induced enzyme activity of SHP-1/SHP-2. | PMID 21804557
- Y253 phosphorylation: KLPEGLLyEGVWDTP | domain IDO | function: molecular association, regulation | process: transcription, induced; signaling pathway regulation | protein binding: SHP-2 (induced); SHP-1 (induced) | note: Phosphorylation of INDO at Y115 and Y253 induced enzyme activity of SHP-1/SHP-2. | PMID 21804557
